trypanothione biosynthesis (MetaCyc pathway; reactions matched in BKMS-react)

- trypanothione synthase (EC 6.3.1.9): glutathione + glutathionylspermidine + ATP = N1,N8-bis(glutathionyl)spermidine + ADP + phosphate
   note: natural substrates
   ids: KEGG R03822; MetaCyc 6.3.1.9-RXN; SABIO-RK 3578; BRENDA BR48737,BS427492
Gene names in square brackets are Swiss-Prot proteins with that EC number.